Target: hsa-miR-622
Organism: Homo sapiens
Identifier: MIMAT0003291

Regulation collected from pathway and interaction resources:
EZH2 (Histone-lysine N-methyltransferase EZH2) represses transcription of hsa-miR-622 [TransmiR; PMID 26404566]
FOXO3 (Forkhead box protein O3) induces transcription of hsa-miR-622 [TransmiR; PMID 26528854]